Caption: Metabolic pathway for rhamnolipids biosynthesis in P. aeruginosa.
Paper: Rhamnolipids production from sucrose by engineered Saccharomyces cerevisiae. Frederico Mendonça Bahia, et al. Sci Rep. 2018;8:2905. PMC5811566, F1
Pathway figure: Metabolic pathway for rhamnolipids biosynthesis in P
